A drug

Properties
* Source: Bothrops atrox

Efficacy
* Antithrombotic

Class
* Blood modifier agent
* DG01950  Antithrombotic agent

This drug is Batroxobin (JAN/INN).
KEGG drug D03352
Also called: Defibrase (TN)

Classification
* Anatomical Therapeutic Chemical (ATC) classification > B BLOOD AND BLOOD FORMING ORGANS > B02 ANTIHEMORRHAGICS > B02B VITAMIN K AND OTHER HEMOSTATICS > B02BX Other systemic hemostatics > B02BX03 Batroxobin
* Therapeutic category of drugs in Japan > 3  Agents affecting metabolism > 39  Other agents affecting metabolism > 395  Enzyme preparations > 3959  Others
* Drug groups > Blood modifier agent > DG01950  Antithrombotic agent

Comment
* thrombin-like proteolytic enzyme
* Therapeutic category: 3959
* ATC code: B02BX03
* Product: D03352<JP>

Cross-references
* CAS: 9039-61-6
* PubChem: 17397501
* NIKKAJI: J434.750A
